Reaction: (8Z,11Z,14Z)-eicosatrienoyl-CoA (MNXM1104037) + 2 a reduced b-type cytochrome (MNXM726611) + O2 (MNXM735438) = (5Z,8Z,11Z,14Z)-eicosatetraenoyl-CoA (MNXM1104493) + 2 an oxidized b-type cytochrome (MNXM726594) + 2 H2O (WATER)
Not balanced or not checked.

The same reaction in each source database:
- MetaCyc: dihomo gamma-linolenoyl-CoA + dioxygen + 2 a ferrocytochrome b5 + 2 H+ => arachidonoyl-CoA + 2 H2O + 2 a ferricytochrome b5

Names: acyl-CoA (8-3)-desaturase
EC numbers: 1.14.19.44 (acyl-CoA (8-3)-desaturase)
Source identifiers: MetaCyc RXN-16064
MetaNetX MNXR150988
